2-hydroxy-1,4-benzoquinone reductase
EC 1.6.5.7
Class: Oxidoreductases > Acting on NADH or NADPH > With a quinone or similar compound as acceptor
Systematic name: NADH:2-hydroxy-1,4-benzoquinone oxidoreductase
Also called: hydroxybenzoquinone reductase; 1,2,4-trihydroxybenzene:NAD oxidoreductase

Reaction
* 2-hydroxy-1,4-benzoquinone + NADH + H+ = hydroxyquinol + NAD+

Reactions in KEGG
* 2-Hydroxy-1,4-benzoquinone + NADH + H+ <=> Benzene-1,2,4-triol + NAD+ (R05399)

Substrates
* 2-hydroxy-1,4-benzoquinone; NADH; H+

Products
* hydroxyquinol; NAD+

Pathways
* Chlorocyclohexane and chlorobenzene degradation (map00361)
* Aminobenzoate degradation (map00627)
* Metabolic pathways (map01100)
* Microbial metabolism in diverse environments (map01120)

Comment
* A flavoprotein (FMN) that differs in substrate specificity from other quinone reductases. The enzyme in Burkholderia cepacia is inducible by 2,4,5-trichlorophenoxyacetate.

Orthologs
* 2-hydroxy-1,4-benzoquinone reductase (K23529)

History
* EC 1.6.5.7 created 2000, modified 2004

References
* Zaborina O et al. Novel pathway for conversion of chlorohydroxyquinol to maleylacetate in Burkholderia cepacia AC1100. J Bacteriol 180:4667-75 (1998) PMID:9721310
